Opalin (MGI:MGI:2657025)
GO-CAM causal activity model. Organism: Mus musculus.

Annotated activities:
- Opalin has no recorded molecular function [GO_REF:0000015]
Other statements:
- Opalin (located in plasma membrane (part of optic nerve)) [PMID 18490449]